Possible Homo sapiens genes, matched automatically to the figure's text: SLC7A11, PHGDH, PSAT1, PSPH, SHMT2, GCLM, MTHFD2, MTHFD1L

Caption: Regulation of antioxidant production by HIF-1. Under hypoxic conditions, HIFs activate the transcription of PHGDH, PSAT1, and PSPH (red) to increase conversion of glucose to serine (serine synthesis pathway); and SHMT2, MTHFD2, and MTHFD1L (purple) to increase generation of mitochondrial NADPH (by mitochondrial one-carbon metabolism), which is required to convert glutathione from oxidized (GSSG) to reduced (GSH) form to protect against increased ROS generated by the ETC. Under hypoxic conditions, HIFs also activate the transcription of SLC7A11 and GCLM (green) to increase glutathione production. (For interpretation of the references to color in this figure legend, the reader is referred to the web version of this article.)
Paper: Maintenance of redox homeostasis by hypoxia-inducible factors. Debangshu Samanta, et al. Redox Biol. 2017 Oct;13:331-335. PMC5476461, F4
Pathway figure: Regulation of antioxidant production by HIF-1
